perfluorooctane sulfonic acid (part 1 of 39)
Mus musculus, Comparative Toxicogenomics Database, MeSH C076994

Perfluorooctane sulfonic acid affects the expression of mRNA:
- A2m, Abca3, Acaa2, Acad11, Acadm, Acads, Acot1, Acot2, Acot3, Acsl1, Acsl3, Acsl4, Acsl5, Adamts12, Adh1, Adh7, Adhfe1, Adora1, Akr1c18, AKR1C3, Akr1c6, Aldh1b1, Aldh1l1, Aldh9a1, Aldob, Amph, Amy2a5, Angptl4, Apcs, Aqp3, Aqp9, Asb13, Atf4, Bet1, C1ra, C1s1, C2, C3, C4b, C4bp, C8a, C8b, C8g, Cat, Ccn5, Cela2a, Celf2, Ces1g, CES3, Cfb, Cfh, Cfi, Chpt1, Cirsr, Cldn18, Cldn2, Cpt1a, Cpt2, Crp, Csrp1, Ctnnd1, Cyp2c37, Cyp2c39, Cyp2c50, Cyp2c70, Cyp2d10, Cyp2d12, Cyp2d13, Cyp2d22, Cyp2d26, Cyp2e1, Cyp2f2, Cyp3a11, Cyp3a25, CYP4A11, Cyp4a12a, CYP4A22, Cyp51, Cyp7b1, Decr1, Decr2, Dedd, Dlat, Dlc1, Dnajc21, Dock11, Dsp, Ech1, Eci1, Edf1, Efna1, Eif4ebp2, Eno1, Enpp3, Ephx1, Ephx2, F10, F11, F13b, F2, F5, F7, Fbp2, Fga, Fgb, Fgfr3, Fgfr4, Fgg, Fzd7, Gaa, Galk1, Galm, Galt, Gapdh, Gast, Gck, Gcnt2, Gfra1, Glb1, Gna13, Gopc, Gpi1, Gsta2, Gsta3, Gsta4, Gstm1, Gstm3, Gstm4, Gstp1, Gstt1, Gstt2, Gucy2c, Hadh, Hbb-y, Hivep1, Hoxb2, Hsp90b1, Hspa9, Id2, Ier5, Ifna5, Ints1, Ivd, Kif13a, Kirrel3, Klkb1, Lasp1, Lef1, Lima1, Lrp2 (PMID 19429403)
- Lta4h, Mapk6, Masp1, Mcoln2, Mdh1, Mdh2, Mest, Mlc1, Mtmr7, Ncor1, Nfib, Npnt, Nr4a2, Nrp1, Nsd3, Nt5e, Oaz2, Pcx, Pdgfc, Pdpn, Pfkfb1, Pfkl, Pgk1, Pgm2, Pklr, Pla2g4b, Plscr1, Ppil3, Ppp1r1a, Ppp2r5a, Prkca, Prkd1, Proc, Psma1, Psma2, Psma3, Psma4, Psma5, Psma6, Psma7, Psmb1, Psmb10, Psmb2, Psmb3, Psmb4, Psmb5, Psmb6, Psmb7, Psmc1, Psmc6, Psmd1, Psmd11, Psmd12, Psmd13, Psmd14, Psmd2, Psmd3, Psmd4, Psmd6, Psmd7, Psmd8, Psme1, Ptprd, Ptprf, Rcan2, Rdh5, Retnla, Rpia, Rras2, Rwdd4a, Saa4, Sacs, Sds, Serpina1a, Serpind1, Serpine1, Serping1, Slc1a3, Slc25a20, Slc27a2, Slc27a3, Smarce1, Snrpb2, Sorbs1, Syngr1, Tcf4, Trpc1, Ugt1a2, Ugt2a3, Ugt2b1, Ugt2b34, Ugt2b36, Ugt2b5, Uroc1, Vcp, Vgll3, Vsnl1, Vwf, Zeb2 (PMID 19429403)
- Birc5, Dkk1, Myc, Ptgs2 (PMID 27018151)
- Drd5 (PMID 26686188)

Perfluorooctane sulfonic acid results in increased expression of mRNA:
- Acad10, Acadm, Acadsb, Acat1, Acat2, Acot1, Acot2, Acot3, Acsl1, Acsl3, Acsl4, Acsl5, Aldh9a1, Ces1g, Ces2c, Cpt2, Cyp1a1, Cyp1a2, Cyp2a5, Cyp2c38, Cyp2c54, Cyp2c55, Cyp2c65, Cyp3a13, Cyp3a41a, Cyp51, Ech1, Eci1, Ephx1, Ephx2, Gsta1, Gstm3, Gstm4, Gstt2, Gstt3, Mgst3, Ndufab1, Por, Psma1, Psma2, Psma4, Psma5, Psma6, Psma7, Psmb1, Psmb2, Psmb3, Psmb4, Psmb5, Psmb6, Psmb7, Psmc1, Psmd1, Psmd11, Psmd13, Psmd14, Psmd2, Psmd3, Psmd4, Psmd6, Psmd7, Psmd8, Psme1, Serpine1, Slc27a2, Slc27a4, Vcp (PMID 20936131)
- Acaa1a, Acaa1b, Acadl, Acadvl, Acox1, Aldh1a1, Aldh1a7, Aldh3a2, Cyp2b10, Cyp4a14, Eci2, Ehhadh, Fabp1, Fdft1, Fdps, Hadha, Hadhb, Hmgcr, Hmgcs1, Hmgcs2, Hsd17b4, Idi1, Lss, Me1, Pdk4, Pex1, Pex11a, Pex12, Pex13, Pex14, Pex16, Pex19, Pex3, Pmvk, Pxmp4, Slc27a1, Soat1, Sqle (PMID 19429403)
- Adtrp, Arpp19, Atad3a, Crat, Creb3l3, Csrp3, Cyp4a31, Cyp4f15, Dbi, Decr1, Dhrs4, Entpd5, Hsdl2, Mat2a, Mpp1, Nagk, Nceh1, Pank1, Pctp, Peg3, Rab9, Rapgef4, Rarres1, Slc22a5, Slc25a20, Srxn1, Tmtc2, Treh, Vwa8 (PMID 28558994)
- Acox2, Cd36, Cpt1b, Dgat1, Fabp4, Lpl, Mttp, Nr1h4, Nr1i2, Scd2 (PMID 21705711)
- Bcl2, Bmp4, Gata4, Mef2c, Myh6, Myl4, Nkx2-5, Tnnt2 (PMID 23562911)
- Cebpa, Gclc, Insr, Irs1, Nfe2l2, Nqo1, Slc2a4, Srebf1 (PMID 26548598)
- Cacna1a, Camk4, Cd3g, Map3k5, Mapk12, Themis (PMID 26300304)
- Cbx4, Cbx7, Ezh2, Nanog, Pou5f1, Sox2 (PMID 25510869)
- Arx, Foxo1, Gck, Slc2a1 (PMID 36674557)
- Bax, Casp3, Casp9, Trp53 (PMID 21115943)
- Cycs, Jun, Mapk8, Nox4 (PMID 36988283)
- Sirt2, Sirt3, Sirt5, Sirt6 (PMID 31016965)
- Acaca, Fasn, Sod1 (PMID 31926186)
- Akr1b7, Ccnd1, Egr1 (PMID 27153767)
- Cyp3a11, Cyp4a10, Nr1h3 (PMID 25949234)
- Hmox1, Nos2, Scd1 (PMID 23567314)
- Hnf4a, Ins2, Mafa (PMID 35457000)
- Il6, Itgam, Tnf (PMID 25677194)
- Cyp4a12a, Ugt1a1 (PMID 32979393)
- Mir145a, Mir490 (PMID 24098361)
- Pparg, Ucp3 (PMID 23500012)
- Chrm5 (PMID 26254212)
- Ppara (PMID 23470359)
- Ucp2 (PMID 33689947)

Perfluorooctane sulfonic acid results in decreased expression of mRNA:
- Aldh1l1, Atp5f1d, Atp5f1e, Atp5mc2, Atp5mc3, Atp5me, Atp5mf, Atp5mg, Atp5pd, Atp5pf, Atp5po, Atp6v0b, Atp6v1f, C1qa, C1ra, C1s1, C2, C8a, C8b, C9, Cox4i1, Cox5a, Cox5b, Cox6b1, Cox6c, Cox7a2, Cox7c, Cox8a, Crp, Cyp2c70, F11, F12, F13b, F2, F5, F7, F9, Fgg, Klkb1, Lum, Masp1, Ndufa1, Ndufa12, Ndufa13, Ndufa2, Ndufa3, Ndufa5, Ndufa6, Ndufa7, Ndufa8, Ndufa9, Ndufb2, Ndufb3, Ndufb4, Ndufb5, Ppargc1a, Psmb10, Psmb8, Psmb9, Pxmp2, Saa2, Serpina1b, Serpinc1, Serpind1, Serpinf2, Srebf2, Ugt2a2 (PMID 20936131)
- Abcb11, Abcg5, Abcg8, Acly, Acsm3, Apoa1, Apoa5, Apob, Apoc1, Apoc2, Dgat2, Fabp2, Lcat, Lipc, Nr1h3, Ppara, Scarb1, Slc10a1, Slc10a2 (PMID 21705711)
- Fgf5, Foxa2, Mir134, Mir145a, Mir490, Nes, Sox17, T (PMID 25510869)
- Bax, Gata4, Mef2c, Myh6, Myl4, Nkx2-5, Tnnt2 (PMID 23562911)
- Akr1d1, Baat, Cyp27a1, Cyp7a1, Mbl2, Slco1c1 (PMID 19429403)
- Cdc25a, Cdk1, Cdkn1a, Gstm3, Map2k3, Mgst3 (PMID 26300304)
- Cdh1, Eno2, Gja1 (PMID 23948355)
- Il1b, Lcn2, Tnf (PMID 31926186)
- Ache, Chrnb2 (PMID 26254212)
- Ccl2, Cxcl1 (PMID 38830033)
- Drd2, Th (PMID 26686188)
- Kiss1, Star (PMID 26358002)
- Nanog, Sox2 (PMID 24098361)
- Acaca (PMID 32979393)
- Acr (PMID 36321694)
- Alb (PMID 40347464)
- Bcl2 (PMID 21115943)
- Cyp2b10 (PMID 23567314)
- Slc2a2 (PMID 35457000)

Perfluorooctane sulfonic acid results in decreased expression of protein:
- Abat, Acaca, Acat1, Acta1, Alg2, Anxa3, Anxa6, Arhgdia, Arl3, Bst2, Ca2, Cars1, Casp6, Clec3b, Cnn1, Coasy, Col4a2, Commd1, Csrp1, Cul7, Dcxr, Ddx42, Decr1, Dnajc13, Dnm1l, Dnmt3a, Dnmt3b, Dusp3, Dync1li2, Ecpas, Efhd2, Emd, Enpp3, Fabp5, Fasn, Fdps, Fhl3, Gaa, Gata4, Gemin5, Glod4, H1f10, Hba, Hbb-bh1, Hint1, Idi1, Igf2, Igf2r, Irgm1, Krt76, Lgalsl, Lig3, Lypla2, Magoh, Map2k4, Mat2b, Mdh1, Mef2c, Mogs, Mrpl22, Myh10, Nid2, Nol6, Nop9, Pfn1, Pgm2, Phpt1, Plod2, Pnn, Ppp1r10, Prdx5, Psmb8, Psmb9, Psme1, Psme2, Psph, Ptk7, Pum1, Pygb, Ralb, Rdx, Rhoc, Rhog, Rhot1, Rigi, Rpl22l1, Rtn3, Sec24a, Serpinb6a, Serpinb9, Serpinb9b, Sh3bgrl, Slc25a12, Smpd4, Stxbp2, Tagln, Thoc2, Top2b, Trmt61a, Ttc1, Txnrd1, Ublcp1, Usp39, Vac14, Vwa5a, Ykt6 (PMID 26178269)
- Actn2, Ctsd, Lamp2, Tomm20 (PMID 32861759)
- Bcl2, Ccnd1, Esr1 (PMID 34303733)
- Cldn11, Ocln, Tjp1 (PMID 23761298)
- Fshb, Gnrh1, Lhb (PMID 26358002)
- Crtc2, Star (PMID 33359577)
- Ctnnb1, Pcna (PMID 27018151)
- Ifng, Tnf (PMID 23237827)
- Mfn2, Ppargc1a (PMID 28288859)
- Nanog, Sox2 (PMID 24098361)
- Cdh1 (PMID 28973641)
- Gja1 (PMID 27818224)
- Hnf4a (PMID 27153767)
- Kiss1 (PMID 29939337)

Perfluorooctane sulfonic acid results in increased expression of protein:
- Acadm, Ahsg, Akap12, Aldh2, Alpl, Apoe, Ash2l, Atxn10, Banf1, Bcat1, Bcat2, Brix1, Cbx5, Csrp2, Cyc1, Eif4a1, Eif4b, Gcat, Gpx7, Gsta4, Hat1, Hnrnpdl, Hnrnpf, Hnrnph1, Hsd17b14, Hspb1, Ifitm3, Impdh2, Krt8, Lamb1, Ldhb, Mcm5, Mov10, Msh6, Nop56, Nsa2, Ostf1, Oxa1l, Psmc3, Ptk2, Pwp2, Rcc2, Rpl4, Rybp, Slc2a3, Sod2, Srsf11, Ssr1, St13, Stmn1, Taf10, Tbcd, Tdh, Tradd, Trim28, Tubb3, Tubb5, Wdr3, Xrcc5 (PMID 26178269)
- Acot2, Acox1, Acsl1, Cyp2c29, Cyp3a11, Cyp4a10, Cyp4a12a, Cyp4a14, Ehhadh, Ephx1, Por, Slc27a2 (PMID 32979393)
- Cbx4, Cbx7, Ezh2, Nanog, Pou5f1, Sox2 (PMID 25510869)
- Acaca, Fasn, Ldha, Rictor (PMID 28288859)
- Camk4, Cd3g, Themis (PMID 26300304)
- Cycs, Jun, Nox4 (PMID 36988283)
- Gap43, Mapt, Syp (PMID 19211617)
- Hmox1, Nfe2l2, Nqo1 (PMID 36321694)
- Bax, Esr2 (PMID 34303733)
- Fn1, Vim (PMID 28973641)
- Grm1, Stxbp1 (PMID 34871666)
- Cd36 (PMID 33844015)
- Gpt (PMID 34464680)
- Hspa5 (PMID 34006824)
- Mmp9 (PMID 27818224)

Perfluorooctane sulfonic acid results in decreased secretion of protein:
- Ccl2, Ccl3, Ccl4, Cxcl1, Il6, Tnf (PMID 38830033)
- Ifng, Il2 (PMID 21327619)

Perfluorooctane sulfonic acid results in increased phosphorylation of protein:
- Akt1, Egfr (PMID 28288859)
- Mapk1, Mapk3 (PMID 23761298)
- Creb1 (PMID 33359577)
- Mapk8 (PMID 36988283)
- Rela (PMID 25677194)

Perfluorooctane sulfonic acid results in increased activity of protein:
- Casp1 (PMID 34006824)
- Nfe2l2 (PMID 26548598)
- Nr1i3 (PMID 30203046)
- Ppara (PMID 15071170)
- Ppard (PMID 17047030)

Perfluorooctane sulfonic acid results in increased cleavage of protein:
- Casp3, Gsdmd, Parp1 (PMID 34006824)
- Casp9 (PMID 34303733)
- Srebf1 (PMID 28288859)

Perfluorooctane sulfonic acid results in increased secretion of protein:
- Il10, Il4 (PMID 21327619)
- Il6, Tnf (PMID 25677194)
- Il1b (PMID 34006824)

Perfluorooctane sulfonic acid results in decreased phosphorylation of protein:
- Mapk1, Mapk3 (PMID 34303733)
- Akt1 (PMID 33844015)
- Gsk3b (PMID 27018151)

Perfluorooctane sulfonic acid affects the expression of protein:
- Ccnd1, Myc (PMID 27018151)
- Pou5f1, T (PMID 28288859)

Perfluorooctane sulfonic acid affects the localization of protein:
- Cycs (PMID 34006824)
- Hk2 (PMID 28288859)

Perfluorooctane sulfonic acid results in decreased activity of protein:
- Sirt1 (PMID 33689947)
- Stat5b (PMID 30114225)

Perfluorooctane sulfonic acid results in increased expression of protein modified form:
- Map1lc3b (PMID 32861759)

Perfluorooctane sulfonic acid results in increased degradation of protein:
- Nfkbia (PMID 34006824)

Perfluorooctane sulfonic acid binds to protein:
- Sirt1 (PMID 33689947)

Perfluorooctane sulfonic acid results in decreased degradation of protein:
- Sqstm1 (PMID 32861759)

Perfluorooctane sulfonic acid results in decreased acetylation of promoter:
- Star (PMID 26358002)

Interactions in context:
- [perfluorooctane sulfonic acid co-treated with Cellulose] results in decreased expression of A1BG mRNA (PMID 36331819)
- [perfluorooctane sulfonic acid co-treated with Inulin] results in decreased expression of A1BG mRNA (PMID 36331819)
- [perfluorooctane sulfonic acid co-treated with Cellulose] results in increased expression of A2ML1 mRNA (PMID 36331819)
- [perfluorooctane sulfonic acid co-treated with Inulin] results in increased expression of A2ML1 mRNA (PMID 36331819)
- [perfluorooctane sulfonic acid co-treated with Pectins] results in increased expression of A2ML1 mRNA (PMID 36331819)
- [perfluorooctane sulfonic acid co-treated with Inulin] results in decreased expression of A4GALT mRNA (PMID 36331819)
- [perfluorooctane sulfonic acid co-treated with Cellulose] results in increased expression of AAAS mRNA (PMID 36331819)
- [perfluorooctane sulfonic acid co-treated with Pectins] results in increased expression of AAED1 mRNA (PMID 36331819)
- [perfluorooctane sulfonic acid co-treated with Cellulose] results in decreased expression of AAR2 mRNA (PMID 36331819)
- [perfluorooctane sulfonic acid co-treated with Cellulose] results in decreased expression of AARS1 mRNA (PMID 36331819)
- [perfluorooctane sulfonic acid co-treated with Pectins] results in decreased expression of AARS1 mRNA (PMID 36331819)
- [perfluorooctane sulfonic acid co-treated with Cellulose] results in increased expression of AATF mRNA (PMID 36331819)
- [perfluorooctane sulfonic acid co-treated with Cellulose] results in decreased expression of AATK mRNA (PMID 36331819)
- [perfluorooctane sulfonic acid co-treated with Pectins] results in decreased expression of AATK mRNA (PMID 36331819)
- [perfluorooctane sulfonic acid co-treated with Cellulose] results in decreased expression of ABAT mRNA (PMID 36331819)
- [perfluorooctane sulfonic acid co-treated with Cellulose] results in decreased expression of ABCA2 mRNA (PMID 36331819)
- [perfluorooctane sulfonic acid co-treated with Pectins] results in decreased expression of ABCA2 mRNA (PMID 36331819)
- [perfluorooctane sulfonic acid co-treated with Cellulose] results in decreased expression of ABCA3 mRNA (PMID 36331819)
- [perfluorooctane sulfonic acid co-treated with Inulin] results in decreased expression of ABCA3 mRNA (PMID 36331819)
- [perfluorooctane sulfonic acid co-treated with Pectins] results in decreased expression of ABCA3 mRNA (PMID 36331819)
- [perfluorooctane sulfonic acid co-treated with Cellulose] results in decreased expression of ABCA6 mRNA (PMID 36331819)
- [perfluorooctane sulfonic acid co-treated with Cellulose] results in decreased expression of ABCA7 mRNA (PMID 36331819)
- [perfluorooctane sulfonic acid co-treated with Pectins] results in decreased expression of ABCA8A mRNA (PMID 36331819)
- [perfluorooctane sulfonic acid co-treated with Cellulose] results in increased expression of ABCA8B mRNA (PMID 36331819)
- [perfluorooctane sulfonic acid co-treated with Pectins] results in increased expression of ABCA8B mRNA (PMID 36331819)
- [perfluorooctane sulfonic acid co-treated with Cellulose] results in decreased expression of ABCB10 mRNA (PMID 36331819)
- [perfluorooctane sulfonic acid co-treated with Cellulose] results in increased expression of ABCB1A mRNA (PMID 36331819)
- [perfluorooctane sulfonic acid co-treated with Pectins] results in increased expression of ABCB1A mRNA (PMID 36331819)
- [perfluorooctane sulfonic acid co-treated with Inulin] results in increased expression of ABCB1B mRNA (PMID 36331819)
- [perfluorooctane sulfonic acid co-treated with Cellulose] results in decreased expression of ABCB4 mRNA (PMID 36331819)
- [perfluorooctane sulfonic acid co-treated with Cellulose] results in increased expression of ABCB6 mRNA (PMID 36331819)
- [perfluorooctane sulfonic acid co-treated with Cellulose] results in decreased expression of ABCB7 mRNA (PMID 36331819)
- [perfluorooctane sulfonic acid co-treated with Cellulose] results in increased expression of ABCB8 mRNA (PMID 36331819)
- [perfluorooctane sulfonic acid co-treated with Ethanol] results in increased expression of ABCC1 mRNA (PMID 40347464)
- [perfluorooctane sulfonic acid co-treated with Cellulose] results in increased expression of ABCC12 mRNA (PMID 36331819)
- [perfluorooctane sulfonic acid co-treated with Cellulose] results in increased expression of ABCC2 mRNA (PMID 36331819)
- [perfluorooctane sulfonic acid co-treated with Ethanol] results in increased expression of ABCC2 mRNA (PMID 40347464)
- [perfluorooctane sulfonic acid co-treated with Inulin] results in increased expression of ABCC2 mRNA (PMID 36331819)
- [perfluorooctane sulfonic acid co-treated with Cellulose] results in increased expression of ABCC3 mRNA (PMID 36331819)
- [perfluorooctane sulfonic acid co-treated with Inulin] results in increased expression of ABCC3 mRNA (PMID 36331819)
- [perfluorooctane sulfonic acid co-treated with Pectins] results in increased expression of ABCC3 mRNA (PMID 36331819)
- [perfluorooctane sulfonic acid co-treated with Cellulose] results in increased expression of ABCC4 mRNA (PMID 36331819)
- [perfluorooctane sulfonic acid co-treated with Inulin] results in increased expression of ABCC4 mRNA (PMID 36331819)
- [perfluorooctane sulfonic acid co-treated with Pectins] results in increased expression of ABCC4 mRNA (PMID 36331819)
- [perfluorooctane sulfonic acid co-treated with Cellulose] results in increased expression of ABCC5 mRNA (PMID 36331819)
- [perfluorooctane sulfonic acid co-treated with Inulin] results in increased expression of ABCC6 mRNA (PMID 36331819)
- [perfluorooctane sulfonic acid co-treated with Inulin] results in decreased expression of ABCC9 mRNA (PMID 36331819)
- [perfluorooctane sulfonic acid co-treated with Cellulose] results in increased expression of ABCD1 mRNA (PMID 36331819)
- [perfluorooctane sulfonic acid co-treated with Dietary Fats co-treated with Dietary Carbohydrates] results in increased expression of ABCD3 protein (PMID 32991729)
- [perfluorooctane sulfonic acid co-treated with Cellulose] results in decreased expression of ABCF2 mRNA (PMID 36331819)
- [perfluorooctane sulfonic acid co-treated with Pectins] results in decreased expression of ABCF2 mRNA (PMID 36331819)
- [perfluorooctane sulfonic acid co-treated with Cellulose] results in decreased expression of ABCF3 mRNA (PMID 36331819)
- [perfluorooctane sulfonic acid co-treated with Cellulose] results in increased expression of ABCG1 mRNA (PMID 36331819)
- [perfluorooctane sulfonic acid co-treated with Cellulose] results in increased expression of ABCG2 mRNA (PMID 36331819)
- [perfluorooctane sulfonic acid co-treated with Ethanol] results in increased expression of ABCG2 mRNA (PMID 40347464)
- [perfluorooctane sulfonic acid co-treated with Inulin] results in increased expression of ABCG2 mRNA (PMID 36331819)
- [perfluorooctane sulfonic acid co-treated with Inulin] results in decreased expression of ABCG8 mRNA (PMID 36331819)
- [perfluorooctane sulfonic acid co-treated with Cellulose] results in increased expression of ABHD10 mRNA (PMID 36331819)
- [perfluorooctane sulfonic acid co-treated with Cellulose] results in increased expression of ABHD11 mRNA (PMID 36331819)
- [perfluorooctane sulfonic acid co-treated with Pectins] results in increased expression of ABHD11 mRNA (PMID 36331819)
- [perfluorooctane sulfonic acid co-treated with Cellulose] results in decreased expression of ABHD13 mRNA (PMID 36331819)
- [perfluorooctane sulfonic acid co-treated with Cellulose] results in increased expression of ABHD17A mRNA (PMID 36331819)
- [perfluorooctane sulfonic acid co-treated with Inulin] results in increased expression of ABHD17A mRNA (PMID 36331819)
- [perfluorooctane sulfonic acid co-treated with Pectins] results in increased expression of ABHD17A mRNA (PMID 36331819)
- [perfluorooctane sulfonic acid co-treated with Inulin] results in decreased expression of ABHD2 mRNA (PMID 36331819)
- [perfluorooctane sulfonic acid co-treated with Cellulose] results in increased expression of ABHD3 mRNA (PMID 36331819)
- [perfluorooctane sulfonic acid co-treated with Inulin] results in increased expression of ABHD3 mRNA (PMID 36331819)
- [perfluorooctane sulfonic acid co-treated with Pectins] results in increased expression of ABHD3 mRNA (PMID 36331819)
- [perfluorooctane sulfonic acid co-treated with Cellulose] results in increased expression of ABHD4 mRNA (PMID 36331819)
- [perfluorooctane sulfonic acid co-treated with Inulin] results in increased expression of ABHD4 mRNA (PMID 36331819)
- [perfluorooctane sulfonic acid co-treated with Pectins] results in increased expression of ABHD4 mRNA (PMID 36331819)
- [perfluorooctane sulfonic acid co-treated with Pectins] results in increased expression of ABHD5 mRNA (PMID 36331819)
- [perfluorooctane sulfonic acid co-treated with Cellulose] results in increased expression of ABHD6 mRNA (PMID 36331819)
- [perfluorooctane sulfonic acid co-treated with Inulin] results in increased expression of ABHD6 mRNA (PMID 36331819)
- [perfluorooctane sulfonic acid co-treated with Pectins] results in increased expression of ABHD6 mRNA (PMID 36331819)
- [perfluorooctane sulfonic acid co-treated with Inulin] results in decreased expression of ABHD8 mRNA (PMID 36331819)
- [perfluorooctane sulfonic acid co-treated with Cellulose] results in decreased expression of ABI3BP mRNA (PMID 36331819)
- [perfluorooctane sulfonic acid co-treated with Cellulose] results in increased expression of ABLIM1 mRNA (PMID 36331819)
- [perfluorooctane sulfonic acid co-treated with Cellulose] results in decreased expression of ABLIM3 mRNA (PMID 36331819)
- [perfluorooctane sulfonic acid co-treated with Pectins] results in decreased expression of ABLIM3 mRNA (PMID 36331819)
- [perfluorooctane sulfonic acid co-treated with Cellulose] results in increased expression of ABR mRNA (PMID 36331819)
- [perfluorooctane sulfonic acid co-treated with Cellulose] results in increased expression of ABRAXAS1 mRNA (PMID 36331819)
- [perfluorooctane sulfonic acid co-treated with Cellulose] results in decreased expression of ABT1 mRNA (PMID 36331819)
- [perfluorooctane sulfonic acid co-treated with Cellulose] results in decreased expression of ABTB2 mRNA (PMID 36331819)
- [perfluorooctane sulfonic acid co-treated with Pectins] results in decreased expression of ABTB2 mRNA (PMID 36331819)
- [perfluorooctane sulfonic acid co-treated with Cellulose] results in increased expression of ACAA1A mRNA (PMID 36331819)
- [perfluorooctane sulfonic acid co-treated with Dietary Fats co-treated with Dietary Carbohydrates] results in increased expression of ACAA1A protein (PMID 32991729)
- [perfluorooctane sulfonic acid co-treated with Cellulose] results in increased expression of ACAA1B mRNA (PMID 36331819)
- [perfluorooctane sulfonic acid co-treated with Dietary Fats co-treated with Dietary Carbohydrates] results in increased expression of ACAA1B protein (PMID 32991729)
- [perfluorooctane sulfonic acid co-treated with Inulin] results in increased expression of ACAA1B mRNA (PMID 36331819)
- [perfluorooctane sulfonic acid co-treated with Pectins] results in increased expression of ACAA1B mRNA (PMID 36331819)
- PPARA protein affects the reaction [perfluorooctane sulfonic acid results in increased expression of ACAA1B mRNA] (PMID 28558994)
- [perfluorooctane sulfonic acid co-treated with Cellulose] results in increased expression of ACACA mRNA (PMID 36331819)
- [perfluorooctane sulfonic acid co-treated with Pectins] results in increased expression of ACACA mRNA (PMID 36331819)
- [perfluorooctane sulfonic acid co-treated with Cellulose] results in decreased expression of ACACB mRNA (PMID 36331819)
- [perfluorooctane sulfonic acid co-treated with Cellulose] results in increased expression of ACAD10 mRNA (PMID 36331819)
- [perfluorooctane sulfonic acid co-treated with Inulin] results in increased expression of ACAD10 mRNA (PMID 36331819)
- [perfluorooctane sulfonic acid co-treated with Pectins] results in increased expression of ACAD10 mRNA (PMID 36331819)
- [perfluorooctane sulfonic acid co-treated with Cellulose] results in increased expression of ACAD12 mRNA (PMID 36331819)
- [perfluorooctane sulfonic acid co-treated with Inulin] results in increased expression of ACAD12 mRNA (PMID 36331819)
- [perfluorooctane sulfonic acid co-treated with Pectins] results in increased expression of ACAD12 mRNA (PMID 36331819)
- [perfluorooctane sulfonic acid co-treated with Cellulose] results in decreased expression of ACAD8 mRNA (PMID 36331819)
- [perfluorooctane sulfonic acid co-treated with Cellulose] results in increased expression of ACADL mRNA (PMID 36331819)
- [perfluorooctane sulfonic acid co-treated with Inulin] results in increased expression of ACADL mRNA (PMID 36331819)
- [perfluorooctane sulfonic acid co-treated with Pectins] results in increased expression of ACADL mRNA (PMID 36331819)
- [perfluorooctane sulfonic acid co-treated with Cellulose] results in increased expression of ACADM mRNA (PMID 36331819)
- [perfluorooctane sulfonic acid co-treated with Inulin] results in increased expression of ACADM mRNA (PMID 36331819)
- [perfluorooctane sulfonic acid co-treated with Pectins] results in increased expression of ACADM mRNA (PMID 36331819)
- [perfluorooctane sulfonic acid co-treated with Cellulose] results in increased expression of ACADS mRNA (PMID 36331819)
- [perfluorooctane sulfonic acid co-treated with Cellulose] results in decreased expression of ACADSB mRNA (PMID 36331819)
- [perfluorooctane sulfonic acid co-treated with Pectins] results in decreased expression of ACADSB mRNA (PMID 36331819)
- PPARA protein promotes the reaction [perfluorooctane sulfonic acid results in increased expression of ACADSB mRNA] (PMID 20936131)
- PPARA protein promotes the reaction [perfluorooctane sulfonic acid results in increased expression of ACAT1 mRNA] (PMID 20936131)
- [Dietary Fats co-treated with perfluorooctane sulfonic acid] results in decreased expression of ACAT2 mRNA (PMID 33483757)
- [perfluorooctane sulfonic acid co-treated with Inulin] results in increased expression of ACAT2 mRNA (PMID 36331819)
- [perfluorooctane sulfonic acid co-treated with Cellulose] results in increased expression of ACAT3 mRNA (PMID 36331819)
- [perfluorooctane sulfonic acid co-treated with Inulin] results in increased expression of ACAT3 mRNA (PMID 36331819)
- [perfluorooctane sulfonic acid co-treated with Cellulose] results in decreased expression of ACBD4 mRNA (PMID 36331819)
- [perfluorooctane sulfonic acid co-treated with Cellulose] results in decreased expression of ACBD5 mRNA (PMID 36331819)
- [perfluorooctane sulfonic acid co-treated with Cellulose] results in increased expression of ACCS mRNA (PMID 36331819)
- [perfluorooctane sulfonic acid co-treated with Inulin] results in decreased expression of ACE mRNA (PMID 36331819)
- [perfluorooctane sulfonic acid co-treated with Inulin] results in decreased expression of ACE2 mRNA (PMID 36331819)
- [perfluorooctanoic acid co-treated with perfluorooctane sulfonic acid co-treated with perfluoro-n-nonanoic acid co-treated with perfluorohexanesulfonic acid co-treated with ammonium 2,3,3,3-tetrafluoro-2-(heptafluoropropoxy)-propanoate] results in decreased expression of ACE2 mRNA (PMID 36270329)
- [perfluorooctane sulfonic acid co-treated with Cellulose] results in increased expression of ACER2 mRNA (PMID 36331819)
- [perfluorooctane sulfonic acid co-treated with Cellulose] results in increased expression of ACER3 mRNA (PMID 36331819)
- [perfluorooctane sulfonic acid co-treated with Pectins] results in decreased expression of ACIN1 mRNA (PMID 36331819)
- [perfluorooctane sulfonic acid co-treated with Cellulose] results in decreased expression of ACKR2 mRNA (PMID 36331819)
- [perfluorooctane sulfonic acid co-treated with Inulin] results in decreased expression of ACKR2 mRNA (PMID 36331819)
- [perfluorooctane sulfonic acid co-treated with Cellulose] results in decreased expression of ACLY mRNA (PMID 36331819)
- [perfluorooctane sulfonic acid co-treated with Inulin] results in decreased expression of ACLY mRNA (PMID 36331819)
- [perfluorooctane sulfonic acid co-treated with Pectins] results in increased expression of ACMSD mRNA (PMID 36331819)
- [perfluorooctane sulfonic acid co-treated with Cellulose] results in decreased expression of ACNAT1 mRNA (PMID 36331819)
- [perfluorooctane sulfonic acid co-treated with Inulin] results in decreased expression of ACNAT1 mRNA (PMID 36331819)
- [perfluorooctane sulfonic acid co-treated with Pectins] results in decreased expression of ACNAT1 mRNA (PMID 36331819)
- [perfluorooctane sulfonic acid co-treated with Pectins] results in decreased expression of ACNAT2 mRNA (PMID 36331819)
- [perfluorooctane sulfonic acid co-treated with Cellulose] results in increased expression of ACO1 mRNA (PMID 36331819)
- [perfluorooctane sulfonic acid co-treated with Cellulose] results in increased expression of ACO2 mRNA (PMID 36331819)
- [Dietary Fats co-treated with perfluorooctane sulfonic acid] results in increased expression of ACOT1 mRNA (PMID 33483757)
- [perfluorooctane sulfonic acid co-treated with Cellulose] results in increased expression of ACOT1 mRNA (PMID 36331819)
- [perfluorooctane sulfonic acid co-treated with Inulin] results in increased expression of ACOT1 mRNA (PMID 36331819)
- PPARA protein promotes the reaction [perfluorooctane sulfonic acid results in increased expression of ACOT1 mRNA] (PMID 20936131)
- [perfluorooctane sulfonic acid co-treated with Cellulose] results in increased expression of ACOT13 mRNA (PMID 36331819)
- [perfluorooctane sulfonic acid co-treated with Pectins] results in increased expression of ACOT13 mRNA (PMID 36331819)
- [Dietary Fats co-treated with perfluorooctane sulfonic acid] results in increased expression of ACOT2 mRNA (PMID 32979393)
- [Dietary Fats co-treated with perfluorooctane sulfonic acid] results in increased expression of ACOT2 protein (PMID 32979393)
- [perfluorooctane sulfonic acid co-treated with Cellulose] results in increased expression of ACOT2 mRNA (PMID 36331819)
- [perfluorooctane sulfonic acid co-treated with Dietary Fats co-treated with Dietary Carbohydrates] results in increased expression of ACOT2 mRNA (PMID 32991729)
- [perfluorooctane sulfonic acid co-treated with Dietary Fats co-treated with Dietary Carbohydrates] results in increased expression of ACOT2 protein (PMID 32991729)
- [perfluorooctane sulfonic acid co-treated with Inulin] results in increased expression of ACOT2 mRNA (PMID 36331819)
- [perfluorooctane sulfonic acid co-treated with Pectins] results in increased expression of ACOT2 mRNA (PMID 36331819)
- PPARA protein promotes the reaction [perfluorooctane sulfonic acid results in increased expression of ACOT2 mRNA] (PMID 20936131)
- [perfluorooctane sulfonic acid co-treated with Cellulose] results in increased expression of ACOT3 mRNA (PMID 36331819)
- [perfluorooctane sulfonic acid co-treated with Inulin] results in increased expression of ACOT3 mRNA (PMID 36331819)
- PPARA protein promotes the reaction [perfluorooctane sulfonic acid results in increased expression of ACOT3 mRNA] (PMID 20936131)
- [perfluorooctane sulfonic acid co-treated with Cellulose] results in increased expression of ACOT6 mRNA (PMID 36331819)
- [perfluorooctane sulfonic acid co-treated with Inulin] results in increased expression of ACOT6 mRNA (PMID 36331819)
- [perfluorooctane sulfonic acid co-treated with Cellulose] results in increased expression of ACOT9 mRNA (PMID 36331819)
- [Dietary Fats co-treated with perfluorooctane sulfonic acid] results in increased expression of ACOX1 mRNA (PMID 32979393)
- [Dietary Fats co-treated with perfluorooctane sulfonic acid] results in increased expression of ACOX1 protein (PMID 32979393)
- [NR1H3 gene mutant form results in increased susceptibility to perfluorooctane sulfonic acid] which results in increased expression of ACOX1 mRNA (PMID 25949234)
